Compound: Rotenone
KEGG compound C07593

Properties
* Formula: C23H22O6
* Exact mass: 394.1416
* Mol weight: 394.42

Reactions
* Calycosin <=> Rotenone (R07744)

Pathways
* Isoflavonoid biosynthesis (map00943)
* Biosynthesis of phenylpropanoids (map01061)
* Biosynthesis of secondary metabolites (map01110)
* Parkinson disease (map05012)
* Pathways of neurodegeneration - multiple diseases (map05022)

Networks
* Parkinson disease (nt06463)
* Pathways of neurodegeneration (nt06466)

Classification
* Lipids > PK  Polyketides > PK12 Flavonoids > PK1206 Rotenoid flavonoids
* Phytochemical compounds > Flavonoids > Isoflavonoids > Rotenones
* Pesticides > Pesticides > Insecticides > Others

Cross-references
* CAS: 83-79-4
* PubChem: 9795
* LIPIDMAPS: LMPK12060007
* KNApSAcK: C00002568
* PDB-CCD: 970[PDBj]
* NIKKAJI: J108.000H
